Organism: Homo sapiens

Receptors in cell-cell communication lists:
IGSF8 (Immunoglobulin superfamily member 8): listed by Cellinker (via LIANA)

Ligand: IL17RC
Protein name: Interleukin-17 receptor C